Mechanism of action by which MNPs cause neurotoxicity
Research Progress on Micro (Nano)Plastics Exposure-Induced miRNA-Mediated Biotoxicity. Ting Chen, et al. Toxics. 2024 Jul;12(7). PMC11280978, F1

Diagram of the mechanism of action by which MNPs cause neurotoxicity. MNPs, which are derived from the degradation of plastic products, automobile tire wear, and industrial product degradation in the environment, can penetrate the blood-brain barrier. This penetration induces increases in the levels of miR-152-3p and miR-199a-5p, which target DNMT1, leading to neuronal death and apoptosis. Elevated miR-199a-5p levels can also target WNT2 and promote the progression of depression through the CREB/BDNF signaling pathway

Candidate Homo sapiens genes, from OCR of the figure and alias matching: DNMT1, WNT2, BDNF
